Category: PKA
Organism: Homo sapiens
Source: kinase.com, family

Members (5):
1. PRKACA, PRKACB, PRKACG, PRKX, PRKY